Pathway figure: Viral manipulation of DNA-sensing and directly antiviral signaling pathways
Paper: Nucleic Acid-Induced Signaling in Chronic Viral Liver Disease. Armando Andres Roca Suarez, et al. Front Immunol. 2020;11:624034. PMC7892431, F2
Automatic matches of the figure's words to Homo sapiens gene names (unchecked): CGAS, AIM2, TLR9, TRIM25, IFI16, TRIM56, CASP1, MAVS, TBK1, MYD88, IRF3, IRF7, NLRP3, IL1B, EIF2A, ADAR, RNASEL

Caption: Viral manipulation of DNA-sensing and directly antiviral signaling pathways. (A) Foreign DNA sensing is mediated by cGAS, IFI16 and AIM2 in the cytoplasmic compartment. cGAS activation leads to the production of cGAMP, which acts as a second messenger to induce STING activation. cGAMP binding to STING induces its dimerization and K63 ubiquitination by TRIM25 and TRIM56. This leads STING to interact with TBK1 and transduce these signals via IRF3 or MAVS in order to produce type I IFNs. Moreover, STING can also be activated by IFI16. AIM2 sensing of cytosolic DNA results in its interaction with ASC, leading to the cleavage of caspase 1, the secretion of IL-1β and the induction of pyroptotic cell death. Foreign DNA sensing is mediated by TLR9 in the endosomal compartment. These signals are transduced by intermediary of MYD88 and IRF3/7 in order to produce type I IFNs, and to the expression of other genes such as IL-1β and NLRP3 via the NF-κB pathway. HBV has been described to impair DNA-sensing pathways via HBV pol-mediated alteration of K67-linked ubiquitination of STING, HBx-mediated degradation of AIM2 and the decrease of TLR9 expression. Similarly, HCV affects DNA sensing by altering TBK1/STING and MAVS/STING interaction via its viral protein NS4B. (B) Directly antiviral pathways are mediated by the action of PKR, ADAR, and OAS. PKR activation leads to the inhibition of mRNA translation via interference with EIF2A. HCV has been described to exploit PKR activity as a means to alter the translation of ISGs. OAS proteins lead to the activation of RNase L and the induction of RNA degradation. ADAR proteins mediate A-to-I editing, leading to the alteration of RNA structure, localization and coding capability.
